SYNGR2 (Homo sapiens): relations recorded in Comparative Toxicogenomics Database
Gene-to-gene relations here were derived automatically, often by joining two papers through a shared chemical. They need not mean that one gene acts on the other.

SYNGR2 has its expression controlled by TGFB1 [PMID 30165855].
SYNGR2 has its state changed by AQP7 [PMID 11972053, 32406909]; AQP9 [PMID 11972053, 19341753, 32406909]; AS3MT [PMID 28537708, 32406909]; CTSL [PMID 23968587, 32406909]; GSTO1 [PMID 16930657, 32406909]; PNP [PMID 12928150, 19248796, 32406909]; SLCO1B1 [PMID 16479312, 32406909].
SYNGR2 is affected by 17beta-estradiol [PMID 30165855]; FR900359 [PMID 37730182]; Lactic Acid [PMID 30851411]; N-methyl-4-phenylpyridinium [PMID 24810058]; all-trans-retinoic acid [PMID 23724009]; aristolochic acid A [PMID 33212167]; arsenite(3-) [PMID 32406909]; benzo[a]pyrene [PMID 27901495]; bis(2-ethylhexyl) phthalate [PMID 31163220]; bisphenol A [PMID 31601247]; bortezomib [PMID 20977926]; cobalt dichloride [PMID 19376846]; copper(II) sulfate [PMID 19549813]; doxorubicin [PMID 29803840]; entinostat [PMID 27188386]; fulvestrant [PMID 31601247]; ivermectin [PMID 32959892]; potassium chromate [PMID 22714537]; triclosan [PMID 30510588]; valproic acid [PMID 23179753, 23527032, 24935251, 25979313, 28001369, 29154799].
SYNGR2 is in a complex with G3BP1.